unm_swuv9d (ZFIN:ZDB-GENE-150729-11)
Organism: Danio rerio
Type: Gene Ontology causal activity model

Annotated activities:
- ZDB-GENE-150729-11 acts causally upstream of or within liver development [mutant phenotype: PMID 25824031]
- ZDB-GENE-150729-11 acts causally upstream of or within digestive tract development [mutant phenotype: PMID 25824031]